Curated chemical-gene interactions, Comparative Toxicogenomics Database
Organism: Rattus norvegicus

The compound results in increased activity of protein:
- Mmp2, Mmp9 (PMID 21058936)

The compound results in increased expression of mRNA:
- Mmp2, Mmp9 (PMID 21058936)

Effects on cell and tissue processes:
- the compound results in increased cellular response to light stimulus, in Skin (PMID 18264593)
- the compound results in increased cellular response to light stimulus, in Cornea (PMID 18264593)
- the compound results in increased cellular response to light stimulus, in Retina (PMID 18264593)

Compound: sparfloxacin (MeSH C061363)
